Ppp6r3 (MGI:MGI:1921807)
Organism: Mus musculus
Type: Gene Ontology causal activity model

Annotated activities:
- Ppp6r3 has protein phosphatase binding [sequence orthology: PMID 16769727]
- Ppp6r3 has protein phosphatase regulator activity [sequence orthology: PMID 16769727]